Signed pathway graph from Reactome. Organism: Homo sapiens.

Nef:CD28 Complex is a complex of myristoylated Nef Protein (numerous variants), CD28
CD28:Nef:Clathrin-coated Pit Adapter Protein Complex is a complex of AP2M1, Nef:CD28 Complex
CD28:Nef:Clathrin-coated Pit Adapter Protein Complex activates or gives rise to (+) CD28:Nef:Clathrin-coated Pit Adapter Protein

Genes (2): AP2M1, CD28

Pathway: Nef mediated downregulation of CD28 cell surface expression